MNXR173535: R07788

Reaction: (22S,24R)-22-hydroxy-5alpha-ergostan-3-one = 3-epi-6-deoxocathasterone
Not balanced or not checked.

The same reaction in each source database:
- ModelSEED rxn15702 (R07788): 2 H+ + 22alpha-Hydroxy-5alpha-campestan-3-one = 3-epi-6-Deoxocathasterone
- ModelSEED rxn32022 (rxn960_g): 2 H+ + 22alpha-Hydroxy-5alpha-campestan-3-one = 3-epi-6-Deoxocathasterone
- ModelSEED rxn32023 (rxn960_r): 2 H+ + 22alpha-Hydroxy-5alpha-campestan-3-one = 3-epi-6-Deoxocathasterone
